Diagrammatic presentation of conserved domains of MUC2, MUC6, MUC5AC, and MUC5B
Expression and Clinical Significance of Mucin Gene in Chronic Rhinosinusitis. Jiaxin Tong, et al. Curr Allergy Asthma Rep. 2020;20(11):63. PMC7434719, F1

Diagrammatic presentation of conserved domains of MUC2, MUC6, MUC5AC, and MUC5B. The secondary structures of mucins vary greatly in length, number, domain, and VNTR (variable number tandem repeat) domain. MUC2, MUC5AC, and MUC5B all have a common structure as MUC2 protein, namely, the WxxW repeating region, which is a repeating region found in MUC2 and MUC5AC. But the function of this region is unknown and the repetitive sequence can be present in up to 32 copies. The region has a highly conserved WxxW sequence motif and at least six well-conserved cysteine residues. SOG2 protein super family participates in RAM signaling pathway within the scope of MUC5AC protein WxxW repeating region. And there are PHA03255 super family and PHA03247 super family within the scope of MUC5AC protein WxxW repeating region. The PHA03247 super family is in the Herpes-BLLF1 domain in MUC6. (VWD, von Willebrand factor (vWF) type D domain; WxxW, WxxW repeating region; C8, This domain contains 8 conserved cysteine residues; TIL, trypsin inhibitor-like cysteine rich domain; VWC, von Willebrand factor type C domain; Cy-Knot, cystine-knot domain; CT, C-terminal cystine knot-like domain (CTCK))

Text mining of the figure suggests these Homo sapiens genes: MUC6, MUC2, MUC5AC, MUC5B
Text mining of the figure suggests these Mus musculus genes: Muc6, Muc2, Muc5ac, Muc5b
